A drug

## Properties
  Formula: C35H38F2N8O4
  Exact mass: 672.2984
  Mol weight: 672.72

## Efficacy
  Antifungal

## Targets
  sterol 14alpha-demethylase

## Class
  Antifungal
  DG01523  Triazole antifungal

This drug is Saperconazole (USAN/INN).
KEGG drug D05800

## Classification
  Drug groups > Antifungal > DG01523  Triazole antifungal
  Antimicrobials > Antifungals > Ergosterol biosynthesis inhibitor > Triazole

## Comment
  Triazole derivative

## Cross-references
  CAS: 110588-57-3
  PubChem: 47207461
  LigandBox: D05800
  NIKKAJI: J413.646B
